# Csnk2b
Organism: Mus musculus
Protein name: Casein kinase II subunit beta

Ligands in cell-cell communication lists:
Fgf1 (Fibroblast growth factor 1): listed by Ding 2016
Fgf2 (Fibroblast growth factor 2): listed by Ding 2016